MNXR203508: reaction in the MetaNetX namespace

Reaction: scyllo-inositol + phosphate = scyllo-inositol 1-phosphate + H2O
Mass and charge balanced.
Compounds:
- scyllo-inositol (MNXM1371100; chebi:10642), C6H12O6, charge 0, SMILES O[C@H]1[C@H](O)[C@@H](O)[C@H](O)[C@@H](O)[C@@H]1O
- phosphate (MNXM9; chebi:43474), HO4P, charge -2, SMILES [H]OP(=O)([O-])[O-]
- scyllo-inositol 1-phosphate (MNXM1411965; chebi:232087), C6H11O9P, charge -2, SMILES O=P([O-])([O-])O[C@H]1[C@H](O)[C@@H](O)[C@H](O)[C@@H](O)[C@@H]1O
- H2O (WATER; mnx:WATER), H2O, charge 0, SMILES [H]O[H]

The same reaction in each source database:
- Rhea 82131: scyllo-inositol 1-phosphate + H2O = scyllo-inositol + phosphate
